Pathway figure: Signaling molecules and pathways regulating the fate of spermatogonial stem cells
Paper: Signaling molecules and pathways regulating the fate of spermatogonial stem cells. Zuping He, et al. Microsc Res Tech. ;72(8):586-595. PMC2766659, F4
Automatic matches of the figure's words to Homo sapiens gene names (unchecked): SMAD4, BMP4, GDNF, LHX1, SRC

Caption: GDNF and SCF activate both the Ras/Erk and PI3K/Akt pathways, whereas SCF cannot signal via JAK/STAT pathway. GDNF can activate Bcl6b, Lhx1, and ERM, but not PLZF or TAF4b. BMP4 signaling via Smad4/5 pathway and Upd (Unpaired) signaling through JAK/STAT pathway are also shown. Arrows indicated “activation”, whereas the blocked arrows denote “inactivation”.
